LptI, SAM-dependent C-methyltransferase (MITE MITE0000550; uniprot Q45R73, genpept AAZ23087.1)

Organism: Streptomyces fradiae
Cluster: A54145 (MIBiG BGC0000291)
Cofactors: SAM
Methylates C-3 of 2-oxoglutarate (α-ketoglutarate); the product is transaminated to (2S,3R)-3-methyl-L-glutamate, the 3-MeGlu residue of the lipopeptide A54145. LptI is a homologue of GlmT and DptI from other pathways that catalyze the same C-3 methylation reaction.

Reaction 1: methylation. C-methylation of C-3 of 2-oxoglutarate to give (3R)-3-methyl-2-oxoglutarate
  O=C(O)CCC(=O)C(=O)O => C[C@H](CC(=O)O)C(=O)C(=O)O (the product is transaminated to (2S,3R)-3-methyl-L-glutamate and incorporated into A54145 by LptD) [intermediate]
  reaction SMARTS: [#8:1]=[#6:2](-[#8:3])-[#6:4]-[#6:5]-[#6:6](=[#8:7])-[#6:8](=[#8:9])-[#8:10]>>[#6]-[#6@H:5](-[#6:4]-[#6:2](=[#8:1])-[#8:3])-[#6:6](=[#8:7])-[#6:8](=[#8:9])-[#8:10]
  evidence: In vitro assay; doi:10.1021/ja074427i

References: doi:10.1021/ja074427i